MNXR130523: gentamicin 3-N-acetyltransferase

Reaction: acetyl-CoA + Gentamicin B1 = N3'-Acetylgentamicin B1 + CoA
Not balanced or not checked.
Compounds:
- acetyl-CoA (MNXM1104266; chebi:57288), C23H34N7O17P3S, charge -4, SMILES CC(=O)SCCNC(=O)CCNC(=O)[C@H](O)C(C)(C)COP(=O)([O-])OP(=O)([O-])OC[C@H]1O[C@@H](N2C=NC3=C2N=CN=C3N)[C@H](O)[C@@H]1OP(=O)([O-])[O-]
- Gentamicin B1 (MNXM726315; sabiorkM:26593), C19H38N4O10, charge 0, SMILES CNC1C(O)C(OC2C(N)CC(N)C(OC3OC(CN)C(O)C(O)C3O)C2O)OCC1(C)O
- N3'-Acetylgentamicin B1 (MNXM168623; sabiorkM:26592)
- CoA (MNXM727276; chebi:57287), C21H32N7O16P3S, charge -4, SMILES CC(C)(COP(=O)([O-])OP(=O)([O-])OC[C@H]1O[C@@H](N2C=NC3=C2N=CN=C3N)[C@H](O)[C@@H]1OP(=O)([O-])[O-])[C@@H](O)C(=O)NCCC(=O)NCCS
EC numbers: 2.3.1.60 (gentamicin 3-N-acetyltransferase)

The same reaction in each source database:
- SABIO-RK 11467: Acetyl-CoA + Gentamicin B1 = Coenzyme A + N3'-Acetylgentamicin B1
